Automatic matches of the figure's words to Homo sapiens gene names (unchecked): HGF, CTNNB1, HNF1A, EBP, AFP

Caption: The complex molecular mechanisms governing AFP gene expression regulation. The cascade initiates with membrane-bound receptor activation by diverse extracellular ligands (Wnt, TGF-β, HGF, insulin, and thyroid hormones). These receptor-ligand interactions trigger distinct intracellular signaling pathways: Wnt/β-catenin pathway through the frizzled receptor, TGF-β/suppressor of mothers against decapentaplegic (SMAD) complex formation, HGF/c-Met signaling via MAPK/extracellular signal-regulated kinase (ERK) activation, and insulin receptor-mediated PI3K/protein kinase B (Akt) cascade. The convergence of these pathways leads to the activation of key hepatic transcription factors (HNF1α, HNF4α, and C/EBPα), which subsequently bind to specific regulatory elements within the AFP gene promoter. This coordinated transcriptional regulation ultimately results in AFP mRNA synthesis and subsequent protein production
Paper: Alpha-fetoprotein: A Multifaceted Player in Cancer Biology. Mete Ucdal, et al. Euroasian J Hepatogastroenterol. 2025;15(1). PMC12288575, F2
Pathway figure: Complex molecular mechanisms governing AFP gene expression regulation
